Organism: Mycobacterium sp. (strain KMS)

Sub-pathway: riboflavin from 2-hydroxy-3-oxobutyl phosphate and 5-amino-6-(D-ribitylamino)uracil
Step 1 of 2: 6,7-dimethyl-8-ribityllumazine synthase, gene ribH (Mkms_2438), UniProt A1UFM8, EC 2.5.1.78
  (2S)-2-hydroxy-3-oxobutyl phosphate + 5-amino-6-(D-ribitylamino)uracil = 6,7-dimethyl-8-(1-D-ribityl)lumazine + phosphate + 2 H2O + H(+) [RHEA:26152]
  Evidence for the pathway: by sequence model

Pathway: riboflavin biosynthesis (cofactor biosynthesis) in Mycobacterium sp. (strain KMS).
